tRNA wobble guanine modification (GO:0002099) (nuclear/cytoplasmic)
GO-CAM causal activity model. Organism: Schizosaccharomyces pombe.
Gene products: qng1, qtp1, qtr1, qtr2

Activities in causal order:
1. queuosine nucleosidase activity, enabled by qng1 [PMID 35940128]
   queuosine (located in cytosol) => queuine (located in cytosol) [PMID 35940128]
   occurs in: cytosol [PMID 16823372]
   part of: tRNA wobble guanine modification

2. queuine transmembrane transporter activity, enabled by qtp1 [PMID 40526720]
   queuine (located in extracellular region) => queuine (located in cytosol)
   occurs in: plasma membrane [PMID 40526720]
   part of: queuine import across plasma membrane [PMID 40526720]

3. enzyme regulator activity, enabled by qtr2 [PMID 26424849]
   occurs in: cytosol
   part of: tRNA wobble guanine modification
   directly positively regulates (+) step 4 (qtr1 tRNA-guanosine(34) queuine transglycosylase activity) [PMID 26424849]

4. tRNA-guanosine(34) queuine transglycosylase activity, enabled by qtr1 [GO_REF:0000033]
   queuine (located in cytosol) => queuosine 5'-phosphate(1-) residue [GO_REF:0000033]
   occurs in: cytosol [PMID 16823372]
   part of: tRNA wobble guanine modification

5. queuosine transmembrane transporter activity, enabled by qtp1 [PMID 40526720]
   queuosine (located in extracellular region) => queuosine (located in cytosol) [PMID 40526720]
   part of: queuosine import across plasma membrane [PMID 40526720]